Compound: Complement factor Bb
KEGG compound C22540
Also called: Bb

Properties:
  Sequence: KIVLDPSGSM NIYLVLDGSD SIGASNFTGA KKCLVNLIEK VASYGVKPRY GLVTYATYPK IWVKVSEADS SNADWVTKQL NEINYEDHKL KSGTNTKKAL QAVYSMMSWP DDVPPEGWNR TRHVIILMTD GLHNMGGDPI TVIDEIRDLL YIGKDRKNPR EDYLDVYVFG VGPLVNQVNI NALASKKDNE QHVFKVKDME NLEDVFYQMI DESQSLSLCG MVWEHRKGTD YHKQPWQAKI SVIRPSKGHE SCMGAVVSEY FVLTAAHCFT VDDKEHSIKV SVGGEKRDLE IEVVLFHPNY NINGKKEAGI PEFYDYDVAL IKLKNKLKYG QTIRPICLPC TEGTTRALRL PPTTTCQQQK EELLPAQDIK ALFVSEEEKK LTRKEVYIKN GDKKGSCERD AQYAPGYDKV KDISEVVTPR FLCTGGVSPY ADPNTCRGDS GGPLIVHKRS RFIQVGVISW GVVDVCKNQK RQKQVPAHAR DFHINLFQVL PWLKEKLQDE DLGFL
  Type: Peptide
  Organism: Homo sapiens

Pathways:
  Complement and coagulation cascades (map04610)

Networks:
  Complement cascade (nt06513)

Cross-references:
  PubChem: 497619899
